Reaction: N Acetyl D galactosamine [side 1] = N Acetyl D galactosamine [side 2]
Mass and charge balanced. Transport between compartments.

The same reaction in each source database:
- BiGG: N Acetyl D galactosamine [model boundary] = N Acetyl D galactosamine [extracellular]

Names: N Acetyl D galactosamine exchange

Source identifiers: BiGG EX_acgala_e
MetaNetX MNXR156664
